Class: enzyme

Ligands:
compound 31 [PMID: 20936789] (inhibitor, inhibition; pIC50 6.8; human; PMID 20936789)

Target: NIMA related kinase 1
Family: NIMA (never in mitosis gene a)- related kinase (NEK) family
Genes: human NEK1; mouse Nek1; rat Nek1